Vitamin B6 Metabolic Process 3 (Mouse)
Organism: Mus musculus
Type: Gene Ontology causal activity model

Activities:
1. pyridoxal kinase activity, enabled by Pdxk [direct assay: PMID 33318193]
   pyridoxal => pyridoxal 5'-phosphate(2-) [PMID 33318193]
   occurs in: cytosol [PMID 6036925]
   part of: vitamin B6 metabolic process (primary output pyridoxal 5'-phosphate(2-); primary input pyridoxal) [PMID 33318193]

Gene products: Pdxk